DUMP biosynthesis in Aeromonas salmonicida (strain A449)

Class: Pyrimidine metabolism

Sub-pathway: dUMP from dCTP (dUTP route)
Step 1 of 2: dCTP deaminase, gene dcd (ASA_2067), UniProt A4SML2, EC 3.5.4.13
  dCTP + H2O + H(+) = dUTP + NH4(+) [RHEA:22680]
  Function: Catalyzes the deamination of dCTP to dUTP.
  Evidence for the pathway: by sequence model
Step 2 of 2: Deoxyuridine 5'-triphosphate nucleotidohydrolase, gene dut (ASA_4231), UniProt A4STD7, EC 3.6.1.23
  dUTP + H2O = dUMP + diphosphate + H(+) [RHEA:10248]
  Cofactors: Mg(2+)
  Evidence for the pathway: by sequence model
